yatein biosynthesis I (MetaCyc pathway; reactions matched in BKMS-react)

- (-)-pluviatolide 4-O-methyltransferase (EC 2.1.1.323): S-adenosyl-L-methionine + (-)-pluviatolide = S-adenosyl-L-homocysteine + (-)-bursehernin
   note: natural substrates
   ids: MetaCyc RXN-16361; BRENDA BR51592
- 5'-demethylyatein 5'-O-methyltransferase (EC 2.1.1.330): S-adenosyl-L-methionine + (-)-5'-demethylyatein = S-adenosyl-L-homocysteine + (-)-yatein
   note: natural substrates
   ids: MetaCyc RXN-17348; BRENDA BR51849
- (-)-pluviatolide synthase (EC 1.14.19.72): (-)-matairesinol + reduced [NADPH-hemoprotein reductase] + dioxygen = (-)-pluviatolide + oxidized [NADPH-hemoprotein reductase] + H2O
   note: natural substrates, generic, protein
   ids: MetaCyc RXN-16360
- bursehernin 5'-monooxygenase (EC 1.14.14.131): (-)-bursehernin + dioxygen + reduced [NADPH-hemoprotein reductase] = (-)-5'-demethylyatein + H2O + oxidized [NADPH-hemoprotein reductase]
   note: natural substrates, generic, protein
   ids: MetaCyc RXN-17347
Gene names in square brackets are Swiss-Prot proteins with that EC number.